One subsystem of OptFlux repository model iFap484, a genome-scale metabolic model of Faecalibacterium prausnitzii: 1 reaction and 1 gene.

1. 5-dehydro-D-gluconate reductase, EC 1.1.1, 1.1.1.69
   H+ + NADPH_C21H30N7O17P3 + 5-Dehydro-D-gluconate_C6H10O7 <-> NADP+_C21H28N7O17P3 + D-Gluconate_C6H12O7  (cytosol)
   Genes: FAEPRAA2165_01091

Subsystem: Dehydro-D-gluconate